A biochemical reaction

Equation
dTDP-4-oxo-2,3,6-trideoxy-D-glucose + L-Glutamate <=> dTDP-4-amino-2,3,4,6-tetradeoxy-D-glucose + 2-Oxoglutarate

Compounds
  L-Glutamate (C00025, C5H9NO4)
  2-Oxoglutarate (C00026, C5H6O5)
  dTDP-4-oxo-2,3,6-trideoxy-D-glucose (C18032, C16H24N2O13P2)
  dTDP-4-amino-2,3,4,6-tetradeoxy-D-glucose (C18033, C16H27N3O12P2)

Substrate-product pairs
  L-Glutamate / 2-Oxoglutarate (RC00006)
  dTDP-4-oxo-2,3,6-trideoxy-D-glucose / dTDP-4-amino-2,3,4,6-tetradeoxy-D-glucose (RC01514)

Pathways
  Polyketide sugar unit biosynthesis (map00523)
  Metabolic pathways (map01100)
  Biosynthesis of secondary metabolites (map01110)
  Biosynthesis of nucleotide sugars (map01250)

Modules
  dTDP-D-forosamine biosynthesis (M00802)

This reaction is dTDP-4-amino-2,3,4,6-tetradeoxy-D-glucose:2-oxoglutarate aminotransferase.
KEGG reaction R08931

Enzymes
  dTDP-4-dehydro-2,3,6-trideoxy-D-glucose 4-aminotransferase (EC 2.6.1.110)

Orthologs
  dTDP-4-dehydro-2,3,6-trideoxy-D-glucose 4-aminotransferase (spnR, K13329)

Cross-references
  RHEA: 49147
